MNXR157623: Galactolipid galactosyltransferase(20:5(5Z,8Z,11Z,14Z,17Z)/16:3(6Z,9Z,12Z))

Reaction: 1,2-Diacyl-sn-glycerol(20:5(5Z,8Z,11Z,14Z,17Z)/16:1(9Z)) + Digalactosyl-diacylglycerol(20:5(5Z,8Z,11Z,14Z,17Z)/16:3(6Z,9Z,12Z)) = 1,2-Diacyl-3-O-galactosyl-sn-glycerol(20:5(5Z,8Z,11Z,14Z,17Z)/16:1(9Z)) + 1,2-Diacyl-3-O-galactosyl-sn-glycerol(20:5(5Z,8Z,11Z,14Z,17Z)/16:3(6Z,9Z,12Z))
Not balanced or not checked.
Compounds:
- 1,2-Diacyl-sn-glycerol(20:5(5Z,8Z,11Z,14Z,17Z)/16:1(9Z)) (MNXM1091564; biggM:12dgr205n31619Z)
- Digalactosyl-diacylglycerol(20:5(5Z,8Z,11Z,14Z,17Z)/16:3(6Z,9Z,12Z)) (MNXM1092847; biggM:dgdg205n3163n4)
- 1,2-Diacyl-3-O-galactosyl-sn-glycerol(20:5(5Z,8Z,11Z,14Z,17Z)/16:1(9Z)) (MNXM1093378; biggM:mgdg205n31619Z)
- 1,2-Diacyl-3-O-galactosyl-sn-glycerol(20:5(5Z,8Z,11Z,14Z,17Z)/16:3(6Z,9Z,12Z)) (MNXM1093380; biggM:mgdg205n3163n4)

The same reaction in each source database:
- BiGG GGGT_EPA_HDTE_8_h (Galactolipid galactosyltransferase(20:5(5Z,8Z,11Z,14Z,17Z)/16:3(6Z,9Z,12Z))): 1,2-Diacyl-sn-glycerol(20:5(5Z,8Z,11Z,14Z,17Z)/16:1(9Z)) + Digalactosyl-diacylglycerol(20:5(5Z,8Z,11Z,14Z,17Z)/16:3(6Z,9Z,12Z)) = 1,2-Diacyl-3-O-galactosyl-sn-glycerol(20:5(5Z,8Z,11Z,14Z,17Z)/16:1(9Z)) + 1,2-Diacyl-3-O-galactosyl-sn-glycerol(20:5(5Z,8Z,11Z,14Z,17Z)/16:3(6Z,9Z,12Z))
